Reaction: Heptaglutamyl folate (THF) (MNXM5780) [side 1] = Heptaglutamyl folate (THF) (MNXM5780) [side 2]
Mass and charge balanced. Transport between compartments.
Compounds:
- Heptaglutamyl folate (THF) (MNXM5780; biggM:7thf), C49H57N13O24, charge -8, SMILES NC1=NC2=C(NC(CNC3=CC=C(C(=O)N(C(=O)CCC(N)C(=O)[O-])[C@](C(=O)CCC(N)C(=O)[O-])(C(=O)OC(=O)CCC(N)C(=O)[O-])C(C(=O)CCC(N)C(=O)[O-])(C(=O)CCC(N)C(=O)[O-])C(C(=O)[O-])C(=O)CCC(N)C(=O)[O-])C=C3)CN2)C([O-])=N1

The same reaction in each source database:
- BiGG: Heptaglutamyl folate (THF) [lysosome] = Heptaglutamyl folate (THF) [cytosol]
- BiGG: Heptaglutamyl folate (THF) [cytosol] = Heptaglutamyl folate (THF) [mitochondrion]
- BiGG: Heptaglutamyl folate (THF) [model boundary] = Heptaglutamyl folate (THF) [extracellular]
- VMH: heptaglutamyl folate (THF) [cytosol] => heptaglutamyl folate (THF) [lysosome]
- VMH: heptaglutamyl folate (THF) [mitochondrion] => heptaglutamyl folate (THF) [cytosol]

Names: 7-glutamyl-THF transport, lysosomal; 7-glutamyl-THF transport,m mitochondrial; Heptaglutamyl folate (THF) exchange

Source identifiers: BiGG 7THFtl, BiGG 7THFtm, BiGG EX_7thf_e, VMH 7THFtl, VMH 7THFtm
MetaNetX MNXR95112
